# Fructose-bisphosphate aldolase A (Aldose 1-epimerase, Solyc02g087800.2, UniProt K4BBT6)

Organism: not recorded
Copies in the complex: 4

## Function
Converts alpha-aldose to the beta-anomer.

## Reactions catalysed
Fructose 1,6-bisphosphate => D-Glyceraldehyde 3-phosphate + Dihydroxyacetone phosphate